Dihydrodipicolinate reductase (dapB, b0031, UniProt P04036); also called DHPR

Organism: Escherichia coli K-12 MG1655
EC: 1.17.1.8
Location: Cytoplasm
General function: Involved in dihydrodipicolinate reductase activity
Specific function: 2,3,4,5-tetrahydrodipicolinate + NAD(P)(+) = 2,3-dihydrodipicolinate + NAD(P)H

Reactions:
(2S,4S)-4-hydroxy-2,3,4,5-tetrahydrodipicolinate + Hydrogen ion + NADPH + (2S,4S)-4-Hydroxy-2,3,4,5-tetrahydrodipicolinate => Water + NADP + (S)-2,3,4,5-tetrahydrodipicolinate

Metabolites:
(2S,4S)-4-Hydroxy-2,3,4,5-tetrahydrodipicolinate; (S)-2,3,4,5-tetrahydrodipicolinate; 2,3-Dihydrodipicolinic acid; Hydrogen ion; NAD; NADH; NADP; NADPH; Tetrahydrodipicolinate; Water

Gene Ontology:
Component: cell part; cytoplasm; intracellular part
Function: binding; catalytic activity; dihydrodipicolinate reductase activity; oxidoreductase activity; oxidoreductase activity, acting on the CH-CH group of donors; oxidoreductase activity, acting on the CH-CH group of donors, NAD or NADP as acceptor
Process: aspartate family amino acid metabolic process; cellular amino acid and derivative metabolic process; cellular amino acid metabolic process; cellular metabolic process; lysine biosynthetic process; lysine biosynthetic process via diaminopimelate; lysine metabolic process; metabolic process; oxidation reduction

References:
PMID 9278503, PMID 6377309, PMID 6094578, PMID 16738553, PMID 7893645, PMID 9398235, PMID 1630901